# Epimestrol (USAN/INN)
KEGG drug D04021

## Properties
Formula: C19H26O3
Exact mass: 302.1882
Mol weight: 302.41

## Efficacy
Ovulation inducing agent, Anterior pituitary activator

## Interactions
DDI search

## Classification
Anatomical Therapeutic Chemical (ATC) classification > G GENITO URINARY SYSTEM AND SEX HORMONES > G03 SEX HORMONES AND MODULATORS OF THE GENITAL SYSTEM > G03G GONADOTROPINS AND OTHER OVULATION STIMULANTS > G03GB Ovulation stimulants, synthetic > G03GB03 Epimestrol

## Comment
Same as: C14593
ATC code: G03GB03

## Cross-references
CAS: 7004-98-0
PubChem: 47205993
LigandBox: D04021
NIKKAJI: J8.873K
